P-type Ca(2+) transporter
Rhea reaction RHEA:18105

Enzyme classification: EC 7.2.2.10, P-type Ca(2+) transporter
Equation: Ca(2+)(in) + ATP + H2O = Ca(2+)(out) + ADP + phosphate + H(+)
Left side:
- Ca(2+) [calcium(2+)] (inside): CHEBI:29108; formula Ca, charge 2; SMILES [Ca+2]
- ATP [ATP(4−)]: CHEBI:30616; formula C10H12N5O13P3, charge -4; SMILES Nc1ncnc2c1ncn2[C@@H]1O[C@H](COP(=O)([O-])OP(=O)([O-])OP(=O)([O-])[O-])[C@@H](O)[C@H]1O
- H2O [water]: CHEBI:15377; formula H2O, charge 0; SMILES O
Right side:
- Ca(2+) [calcium(2+)] (outside): CHEBI:29108; formula Ca, charge 2; SMILES [Ca+2]
- ADP [ADP(3−)]: CHEBI:456216; formula C10H12N5O10P2, charge -3; SMILES Nc1ncnc2c1ncn2[C@@H]1O[C@H](COP(=O)([O-])OP(=O)([O-])[O-])[C@@H](O)[C@H]1O
- phosphate [hydrogenphosphate]: CHEBI:43474; formula HO4P, charge -2; SMILES O=P([O-])([O-])O
- H(+) [hydron]: CHEBI:15378; formula H, charge 1; SMILES [H+]
Reaction SMILES (left to right): [Ca+2].NC1=NC=NC2=C1N=CN2[C@@H]1O[C@H](COP(=O)([O-])OP(=O)([O-])OP(=O)([O-])[O-])[C@@H](O)[C@H]1O.[H]O[H]>>[Ca+2].NC1=NC=NC2=C1N=CN2[C@@H]1O[C@H](COP(=O)([O-])OP(=O)([O-])[O-])[C@@H](O)[C@H]1O.O=P([O-])([O-])O.[H+]
Status: approved, transport across a membrane, chemically balanced.
Gene Ontology function: GO:0005388 P-type calcium transporter activity
Cross-references: Reactome R-HSA-936883.2; Reactome R-HSA-9662114.2; Reactome R-HSA-9664214.2; MetaCyc TRANS-RXN-194

Enzymes curated in Swiss-Prot (97 proteins, 42 organisms):
- Arabidopsis thaliana (Mouse-ear cress): ACA4, Calcium-transporting ATPase 4, plasma membrane-type (O22218); ECA2, Calcium-transporting ATPase 2, endoplasmic reticulum-type (O23087); ACA7, Putative calcium-transporting ATPase 7, plasma membrane-type (O64806); ACA2, Calcium-transporting ATPase 2, plasma membrane-type (O81108); ECA1, Calcium-transporting ATPase 1, endoplasmic reticulum-type (P92939; experimental; PMID:9238019); ACA1, Calcium-transporting ATPase 1 (Q37145); ACA8, Calcium-transporting ATPase 8, plasma membrane-type (Q9LF79); ACA13, Putative calcium-transporting ATPase 13, plasma membrane-type (Q9LIK7); ACA9, Calcium-transporting ATPase 9, plasma membrane-type (Q9LU41); ACA12, Calcium-transporting ATPase 12, plasma membrane-type (Q9LY77); ACA11, Putative calcium-transporting ATPase 11, plasma membrane-type (Q9M2L4); ECA3, Calcium-transporting ATPase 3, endoplasmic reticulum-type (Q9SY55; physiological direction left-to-right; experimental; PMID:18567829); ACA10, Calcium-transporting ATPase 10, plasma membrane-type (Q9SZR1); ECA4, Calcium-transporting ATPase 4, endoplasmic reticulum-type (Q9XES1)
- Bacillus cereus (strain ATCC 10987 / NRS 248): BCE_0519, Calcium-transporting ATPase 1 (Q73E41; experimental; PMID:23621633)
- Bacillus subtilis (strain 168): yloB, Calcium-transporting ATPase (O34431; experimental; PMID:12161109)
- Bos taurus (Bovine): ATP2B4, Plasma membrane calcium-transporting ATPase 4 (D3K0R6; by similarity); ATP2C1, Calcium-transporting ATPase type 2C member 1 (P57709; physiological direction left-to-right; by similarity); ATP2A1, Sarcoplasmic/endoplasmic reticulum calcium ATPase 1 (Q0VCY0; physiological direction left-to-right; experimental; PMID:22387132)
- Dictyostelium discoideum (Social amoeba): patA, Calcium-transporting ATPase PAT1 (P54678; physiological direction left-to-right; experimental; PMID:9885293)
- Homo sapiens (Human): ATP2A1, Sarcoplasmic/endoplasmic reticulum calcium ATPase 1 (O14983; physiological direction left-to-right; by similarity); ATP2C2, Calcium-transporting ATPase type 2C member 2 (O75185; physiological direction left-to-right; experimental; PMID:15677451, PMID:15831496, PMID:16332677, PMID:30923126); ATP2A2, Sarcoplasmic/endoplasmic reticulum calcium ATPase 2 (P16615; physiological direction left-to-right; experimental; PMID:28890335); ATP2B1, Plasma membrane calcium-transporting ATPase 1 (P20020; physiological direction left-to-right; curator inference; PMID:30190470); ATP2B4, Plasma membrane calcium-transporting ATPase 4 (P23634; experimental; PMID:8530416); ATP2C1, Calcium-transporting ATPase type 2C member 1 (P98194; physiological direction left-to-right; experimental; PMID:16192278, PMID:30923126); ATP2B2, Plasma membrane calcium-transporting ATPase 2 (Q01814; physiological direction left-to-right; experimental; PMID:15829536, PMID:17234811); ATP2B3, Plasma membrane calcium-transporting ATPase 3 (Q16720; physiological direction left-to-right; curator inference; PMID:22912398, PMID:25953895); ATP2A3, Sarcoplasmic/endoplasmic reticulum calcium ATPase 3 (Q93084; physiological direction left-to-right; experimental; PMID:15028735)
- Lactococcus lactis subsp. lactis (strain IL1403) (Streptococcus lactis): yoaB, Calcium-transporting ATPase 1 (Q9CFU9; experimental; PMID:23621633)
- Listeria monocytogenes serovar 1/2a (strain ATCC BAA-679 / EGD-e): lmo0841, Calcium-transporting ATPase lmo0841 (Q8Y8Q5; experimental; PMID:21047776)
- Mus musculus (Mouse): Atp2c2, Calcium-transporting ATPase type 2C member 2 (A7L9Z8; physiological direction left-to-right; by similarity); Atp2b1, Plasma membrane calcium-transporting ATPase 1 (G5E829; physiological direction left-to-right; curator inference; PMID:24805951, PMID:30862855); Atp2a2, Sarcoplasmic/endoplasmic reticulum calcium ATPase 2 (O55143; physiological direction left-to-right; experimental; PMID:28890335); Atp2a3, Sarcoplasmic/endoplasmic reticulum calcium ATPase 3 (Q64518; physiological direction left-to-right; by similarity); Atp2b4, Plasma membrane calcium-transporting ATPase 4 (Q6Q477; by similarity); Atp2c1, Calcium-transporting ATPase type 2C member 1 (Q80XR2; physiological direction left-to-right; by similarity); Atp2a1, Sarcoplasmic/endoplasmic reticulum calcium ATPase 1 (Q8R429; physiological direction left-to-right; experimental; PMID:21697544, PMID:26816378); Atp2b2, Plasma membrane calcium-transporting ATPase 2 (Q9R0K7; physiological direction left-to-right; experimental; PMID:17234811, PMID:40836084)
- Mycolicibacterium smegmatis (strain ATCC 700084 / mc(2)155) (Mycobacterium smegmatis): ctpE, Calcium-transporting ATPase CtpE (A0R3Y2; experimental; PMID:28951477)
- Myroides odoratus (Flavobacterium odoratum): cda, Calcium-transporting ATPase (Q47910; experimental; PMID:1386366)
- Oryctolagus cuniculus (Rabbit): ATP2A1, Sarcoplasmic/endoplasmic reticulum calcium ATPase 1 (P04191; physiological direction left-to-right; experimental; PMID:10914677, PMID:11438520, PMID:15189864, PMID:18075584, PMID:23996003, PMID:29081402, PMID:8117720); ATP2A2, Sarcoplasmic/endoplasmic reticulum calcium ATPase 2 (P20647; physiological direction left-to-right; by similarity); ATP2B1, Plasma membrane calcium-transporting ATPase 1 (Q00804; physiological direction left-to-right; by similarity)
- Sus scrofa (Pig): ATP2A3, Sarcoplasmic/endoplasmic reticulum calcium ATPase 3 (O77696; physiological direction left-to-right; by similarity); ATP2A2, Sarcoplasmic/endoplasmic reticulum calcium ATPase 2 (P11607; physiological direction left-to-right; experimental; PMID:30777856); ATP2B1, Plasma membrane calcium-transporting ATPase 1 (P23220; physiological direction left-to-right; by similarity)
- Synechococcus elongatus (strain ATCC 33912 / PCC 7942 / FACHB-805) (Anacystis nidulans R2): pacL, Calcium-transporting ATPase (P37278; experimental; PMID:8021228)
- Anopheles gambiae (African malaria mosquito): SERCA, Calcium-transporting ATPase sarcoplasmic/endoplasmic reticulum type (Q7PPA5)
- Artemia franciscana (Brine shrimp) (Artemia sanfranciscana): Calcium-transporting ATPase sarcoplasmic/endoplasmic reticulum type (P35316)
- Aspergillus fumigatus (strain ATCC MYA-4609 / CBS 101355 / FGSC A1100 / Af293) (Neosartorya fumigata): pmrA, Calcium-transporting ATPase pmrA (Q4WHC8; physiological direction left-to-right; curator inference; PMID:20097742); srcA, Endoplasmic reticulum calcium ATPase srcA (Q4WND5; physiological direction left-to-right; curator inference; PMID:32487759)
- Caenorhabditis elegans: mca-1, Plasma membrane calcium-transporting ATPase mca-1 (G5EFR6; by sequence model)
- Canis lupus familiaris (Dog) (Canis familiaris): ATP2A2, Sarcoplasmic/endoplasmic reticulum calcium ATPase 2 (O46674; physiological direction left-to-right; by similarity)
- Chionoecetes opilio (Atlantic snow crab) (Cancer opilio): Sarcoplasmic/endoplasmic reticulum calcium ATPase (P86911)
- Cryptococcus neoformans (strain H99 / ATCC 208821 / CBS 10515 / FGSC 9487) (Cryptococcus neoformans var. grubii serotype A): PMC1, Calcium-transporting ATPase 2 (J9VQQ3; by sequence model)
- Danio rerio (Zebrafish) (Brachydanio rerio): atp2a2a, Sarcoplasmic/endoplasmic reticulum calcium ATPase 2a (Q7ZW18; physiological direction left-to-right; by similarity)
- Drosophila melanogaster (Fruit fly): SERCA, Calcium-transporting ATPase sarcoplasmic/endoplasmic reticulum type (P22700)
- Drosophila pseudoobscura pseudoobscura (Fruit fly): SERCA, Calcium-transporting ATPase sarcoplasmic/endoplasmic reticulum type (Q292Q0)
- Felis catus (Cat) (Felis silvestris catus): ATP2A2, Sarcoplasmic/endoplasmic reticulum calcium ATPase 2 (Q00779; physiological direction left-to-right; by similarity)
- Gallus gallus (Chicken): ATP2A1, Sarcoplasmic/endoplasmic reticulum calcium ATPase 1 (P13585; physiological direction left-to-right; by similarity); ATP2A2, Sarcoplasmic/endoplasmic reticulum calcium ATPase 2 (Q03669); ATP2B1, Plasma membrane calcium-transporting ATPase 1 (Q98SH2; by similarity); ATP2A3, Sarcoplasmic/endoplasmic reticulum calcium ATPase 3 (Q9YGL9; physiological direction left-to-right; by similarity)
- Makaira nigricans (Atlantic blue marlin): atp2a1, Sarcoplasmic/endoplasmic reticulum calcium ATPase 1 (P70083; physiological direction left-to-right; by similarity)
- Mycobacterium bovis (strain ATCC BAA-935 / AF2122/97): ctpE, Calcium-transporting ATPase CtpE (P0A505; by similarity)
- Mycobacterium tuberculosis (strain ATCC 25618 / H37Rv): ctpE, Calcium-transporting ATPase CtpE (P9WPT1; by similarity)
- Mycobacterium tuberculosis (strain CDC 1551 / Oshkosh): ctpE, Calcium-transporting ATPase CtpE (P9WPT0; by similarity)
- Oreochromis mossambicus (Mozambique tilapia) (Tilapia mossambica): atp2b2, Plasma membrane calcium-transporting ATPase 2 (P58165)
- Oryza sativa subsp. japonica (Rice): ACA10, Calcium-transporting ATPase 10, plasma membrane-type (Q2QMX9); ACA9, Probable calcium-transporting ATPase 9, plasma membrane-type (Q2QY12); ACA8, Probable calcium-transporting ATPase 8, plasma membrane-type (Q2RAS0); ACA6, Probable calcium-transporting ATPase 6, plasma membrane-type (Q65X71); ACA3, Calcium-transporting ATPase 3, plasma membrane-type (Q6ATV4); ACA5, Calcium-transporting ATPase 5, plasma membrane-type (Q7X8B5; curator inference); ACA7, Calcium-transporting ATPase 7, plasma membrane-type (Q7XEK4; curator inference); ACA1, Calcium-transporting ATPase 1, plasma membrane-type (Q8RUN1)
- Pelophylax lessonae (Pool frog) (Rana lessonae): ATP2A1, Sarcoplasmic/endoplasmic reticulum calcium ATPase 1 (Q92105; physiological direction left-to-right; by similarity)
- Plasmodium falciparum (isolate K1 / Thailand): ATP6, Calcium-transporting ATPase (Q08853)
- Pongo abelii (Sumatran orangutan) (Pongo pygmaeus abelii): ATP2C1, Calcium-transporting ATPase type 2C member 1 (Q5R5K5; physiological direction left-to-right; by similarity)
- Rattus norvegicus (Rat): Atp2b1, Plasma membrane calcium-transporting ATPase 1 (P11505; physiological direction left-to-right; by similarity); Atp2b2, Plasma membrane calcium-transporting ATPase 2 (P11506; physiological direction left-to-right; by similarity); Atp2a2, Sarcoplasmic/endoplasmic reticulum calcium ATPase 2 (P11507; physiological direction left-to-right; by similarity); Atp2a3, Sarcoplasmic/endoplasmic reticulum calcium ATPase 3 (P18596; physiological direction left-to-right; by similarity); Atp2b4, Plasma membrane calcium-transporting ATPase 4 (Q64542; by similarity); Atp2c1, Calcium-transporting ATPase type 2C member 1 (Q64566; physiological direction left-to-right; by similarity); Atp2b3, Plasma membrane calcium-transporting ATPase 3 (Q64568; physiological direction left-to-right; curator inference; PMID:25014339, PMID:9880546); Atp2a1, Sarcoplasmic/endoplasmic reticulum calcium ATPase 1 (Q64578; physiological direction left-to-right; by similarity); Atp2c2, Calcium-transporting ATPase type 2C member 2 (Q8R4C1; physiological direction left-to-right; by similarity)
- Saccharomyces cerevisiae (strain ATCC 204508 / S288c) (Baker's yeast): PMR1, Calcium-transporting ATPase 1 (P13586); PMC1, Calcium-transporting ATPase 2 (P38929)
- Schizosaccharomyces pombe (strain 972 / ATCC 24843) (Fission yeast): pmr1, Calcium-transporting ATPase 1 (O59868); pmc1, Calcium-transporting ATPase 2 (Q9HDW7)
- Solanum lycopersicum (Tomato) (Lycopersicon esculentum): LCA1, Calcium-transporting ATPase, endoplasmic reticulum-type (Q42883)
- Toxoplasma gondii (strain ATCC 50611 / Me49): SERCA, Sarcoplasmic/endoplasmic reticulum calcium ATPase (A0A125YIC2; by similarity)
- Trypanosoma brucei brucei: TBA1, Probable calcium-transporting ATPase (P35315)
- Yarrowia lipolytica (strain CLIB 122 / E 150) (Yeast) (Candida lipolytica): PMR1, Calcium-transporting ATPase 1 (O43108)

Literature: PMID:6301340, PMID:10864315, PMID:4238381, PMID:21636921, PMID:1310307, PMID:9360942
